DNA synthesome complex (13 subunits)

Organism: Homo sapiens

Subunits:
Proliferating cell nuclear antigen (PCNA, UniProt P12004)
DNA polymerase alpha catalytic subunit (POLA1, UniProt P09884), EC 2.7.7.7. Plays an essential role in the initiation of DNA replication. During the S phase of the cell cycle, the DNA polymerase alpha complex (composed of a catalytic subunit POLA1/p180, a regulatory subunit POLA2/p70 and two primase subunits PRIM1/p49 and PRIM2/p58) is recruited to DNA at the replicative forks via direct interactions with MCM10 and WDHD1. The primase subunit of the polymerase alpha complex initiates DNA synthesis by oligomerising short RNA primers on both leading and lagging strands. These primers are initially extended by the polymerase alpha catalytic subunit and subsequently transferred to polymerase delta and polymerase epsilon for processive synthesis on the lagging and leading strand, respectively. The reason this transfer occurs is because the polymerase alpha has limited processivity and lacks intrinsic 3' exonuclease activity for proofreading error, and therefore is not well suited for replicating long complexes.
DNA polymerase subunit alpha B (POLA2, UniProt Q14181). May play an essential role at the early stage of chromosomal DNA replication by coupling the polymerase alpha/primase complex to the cellular replication machinery
DNA polymerase delta catalytic subunit (POLD1, UniProt P28340), EC 2.7.7.7. Possesses two enzymatic activities: DNA synthesis (polymerase) and an exonucleolytic activity that degrades single stranded DNA in the 3'- to 5'-direction. Required with its accessory proteins (proliferating cell nuclear antigen (PCNA) and replication factor C (RFC) or activator 1) for leading strand synthesis. Also involved in completing Okazaki fragments initiated by the DNA polymerase alpha/primase complex.
DNA polymerase delta subunit 2 (POLD2, UniProt P49005), EC 2.7.7.7. The function of the small subunit is not yet clear.
DNA polymerase delta subunit 3 (POLD3, UniProt Q15054). Required for optimal DNA polymerase delta activity
DNA polymerase delta subunit 4 (POLD4, UniProt Q9HCU8). Required for optimal DNA polymerase delta activity. May contribute to PCNA-dependent activity of DNA polymerase delta.
DNA primase small subunit (PRIM1, UniProt P49642), EC 2.7.7.-. DNA primase is the polymerase that synthesizes small RNA primers for the Okazaki fragments made during discontinuous DNA replication.
DNA primase large subunit (PRIM2, UniProt P49643), EC 2.7.7.-. DNA primase is the polymerase that synthesizes small RNA primers for the Okazaki fragments made during discontinuous DNA replication.
Replication factor C subunit 1 (RFC1, UniProt P35251)
Replication protein A 70 kDa DNA-binding subunit (RPA1, UniProt P27694). As part of the heterotrimeric replication protein A complex (RPA/RP-A), binds and stabilizes single-stranded DNA intermediates, that form during DNA replication or upon DNA stress. It prevents their reannealing and in parallel, recruits and activates different proteins and complexes involved in DNA metabolism. Thereby, it plays an essential role both in DNA replication and the cellular response to DNA damage (PubMed:9430682). In the cellular response to DNA damage, the RPA complex controls DNA repair and DNA damage checkpoint activation. Through recruitment of ATRIP activates the ATR kinase a master regulator of the DNA damage response (PubMed:24332808). It is required for the recruitment of the DNA double-strand break repair factors RAD51 and RAD52 to chromatin in response to DNA damage (PubMed:17765923). Also recruits to sites of DNA damage proteins like XPA and XPG that are involved in nucleotide excision repair and is required for this mechanism of DNA repair (PubMed:7697716). Plays also a role in base excision repair (BER) probably through interaction with UNG (PubMed:9765279). Through RFWD3 may activate CHEK1 and play a role in replication checkpoint control. Also recruits SMARCAL1/HARP, which is involved in replication fork restart, to sites of DNA damage. May also play a role in telomere maintenance (PubMed:17959650). As part of the alternative replication protein A complex, aRPA, binds single-stranded DNA and probably plays a role in DNA repair. Compared to the RPA2-containing, canonical RPA complex, may not support chromosomal DNA replication and cell cycle progression through S-phase. The aRPA may not promote efficient priming by DNA polymerase alpha but could support DNA synthesis by polymerase delta in presence of PCNA and replication factor C (RFC), the dual incision/excision reaction of nucleotide excision repair and RAD51-dependent strand exchange (PubMed:19996105).
DNA topoisomerase 1 (TOP1, UniProt P11387), EC 5.99.1.2